One subsystem of Escherichia_coli_MG1655_HMOs (BioModels MODEL2405300001), a genome-scale metabolic model of Escherichia coli: 2 reactions and 5 genes.
The model assigns no subsystems; reactions are grouped by the KEGG pathway of their KEGG reaction, so a group may be only a fragment of its pathway.

1. Prephenate dehydrogenase, EC 1.3.1.12
   Nicotinamide adenine dinucleotide + Prephenate => 3-(4-Hydroxyphenyl)pyruvate + CO2 + Nicotinamide adenine dinucleotide - reduced  (cytosol)
   Genes: NP_417091.1

2. Tyrosine transaminase, EC 2.6.1.1, 2.6.1.5, 2.6.1.57, 2.6.1.9
   2-Oxoglutarate + L-Tyrosine <=> 3-(4-Hydroxyphenyl)pyruvate + L-Glutamate  (cytosol)
   Genes: NP_415133.1 or NP_415448.1 or NP_418478.1 or YP_026247.1

Subsystem: Novobiocin biosynthesis